MNXR127519: acetyl-CoA hydrolase

Reaction: butanoyl-CoA + H2O = H(+) + butanoate + CoA
Mass and charge balanced.
EC numbers: 3.1.2; 3.1.2.1 (acetyl-CoA hydrolase); 3.1.2.2 (palmitoyl-CoA hydrolase); 3.1.2.20 (acyl-CoA hydrolase); 3.1.2.23 (4-hydroxybenzoyl-CoA thioesterase)

The same reaction in each source database:
- Rhea 40111: butanoyl-CoA + H2O = butanoate + CoA + H(+)
- SABIO-RK 10546: H2O + Butanoyl-CoA = Coenzyme A + Butanoate
